lactisole
organism not stated, Comparative Toxicogenomics Database, MeSH C495512

Lactisole results in decreased activity of protein:
- TAS1R3 (PMID 17786952)
